Batefenterol
KEGG drug group DG01627

## Members
D10545  Batefenterol (USAN)
D10546  Batefenterol succinate (USAN)
